Regulon: BAV2585 regulon
Organism: Bordetella petrii DSM 12804
Source: RegPrecise 3
Regulator type: Transcription factor
Size: 9 genes in 3 operons
Method: comparative genomics reconstruction; positions are relative to the first gene's start codon
Biological process: Nitrogen metabolism
Regulator family: GntR/Others
Regulator locus tag: Bpet0292
Regulog: BAV2585 - Alcaligenaceae

Regulated operons:
Operon BAV0996
  Site: GCTGGTGTACAAGT at -153 (score 4.7)
  BAV0996 (Bpet0288): Amidase
Operon urtA-urtB-urtC-urtD-urtE
  Site: GCTTGTATACAAGT at -442 (score 5.2)
  urtA (Bpet0295): Urea ABC transporter, urea binding protein UrtA
  urtB (Bpet0296): Urea ABC transporter, permease protein UrtB
  urtC (Bpet0297): Urea ABC transporter permease UrtC
  urtD (Bpet0298): Urea ABC transporter ATP-binding protein UrtD
  urtE (Bpet0299): Urea ABC transporter ATP-binding protein UrtE
Operon ucaB-ucaA-BAV2585
  Site: ACTTGTATACAAGC at -27 (score 5.2)
  ucaB (Bpet0294): Allophanate hydrolase (EC 3.5.1.54)
  ucaA (Bpet0293): Urea carboxylase (EC 6.3.4.6)
  BAV2585 (Bpet0292): Transcriptional regulator, GntR-family
